Phenylalanine metabolism (a) and neuroactive ligand-receptor interaction (b) KEGG pathway
Integrated Analysis of Transcriptomics and Metabolomics Unveil the Novel Insight of One-Year-Old Precocious Mechanism in the Chinese Mitten Crab, Eriocheir sinensis. Lanmei Wang, et al. Int J Mol Sci. 2023 Jul;24(13). PMC10342783, F9

The phenylalanine metabolism (a) and neuroactive ligand-receptor interaction (b) KEGG pathway. Red indicates up-regulation; green indicates down-regulation

Candidate Homo sapiens genes, from OCR of the figure and alias matching: GHRL, GHSR, UTS2, UTS2R, CALCR, AVP, CRH, MLN, MLNR, GIPR, GNRHR, NMU, PMCH, TRH, TRHR, NPFF, FSHR, NPY, GHRH, LHB, TSHR, LPA, PTH, APLN, GRPR, NTS, SCT, SCTR, LTB4R, VIP, HCRT, C3, PTGFR, C5, OXT, OXTR, GHR, SST, CCK, LEP, TACR2, LEPR, GAL, TAC3, TACR3, PRLR
